DOPA melanin
Mus musculus, Comparative Toxicogenomics Database, MeSH C040616

Interactions in context:
- TYRP1 gene mutant form results in increased abundance of DOPA melanin (PMID 9548375)
